nucleoside-diphosphate kinase
Rhea reaction RHEA:27690

Enzyme classification: EC 2.7.4.6, nucleoside-diphosphate kinase
Equation: dGDP + ATP = dGTP + ADP
Left side:
- dGDP [dGDP(3−)]: CHEBI:58595; formula C10H12N5O10P2, charge -3; SMILES Nc1nc2c(ncn2[C@H]2C[C@H](O)[C@@H](COP(=O)([O-])OP(=O)([O-])[O-])O2)c(=O)[nH]1
- ATP [ATP(4−)]: CHEBI:30616; formula C10H12N5O13P3, charge -4; SMILES Nc1ncnc2c1ncn2[C@@H]1O[C@H](COP(=O)([O-])OP(=O)([O-])OP(=O)([O-])[O-])[C@@H](O)[C@H]1O
Right side:
- dGTP [dGTP(4−)]: CHEBI:61429; formula C10H12N5O13P3, charge -4; SMILES Nc1nc2c(ncn2[C@H]2C[C@H](O)[C@@H](COP(=O)([O-])OP(=O)([O-])OP(=O)([O-])[O-])O2)c(=O)[nH]1
- ADP [ADP(3−)]: CHEBI:456216; formula C10H12N5O10P2, charge -3; SMILES Nc1ncnc2c1ncn2[C@@H]1O[C@H](COP(=O)([O-])OP(=O)([O-])[O-])[C@@H](O)[C@H]1O
Reaction SMILES (left to right): N/C1=N/C2=C(N=CN2[C@H]2C[C@H](O)[C@@H](COP(=O)([O-])OP(=O)([O-])[O-])O2)C(=O)N1.NC1=NC=NC2=C1N=CN2[C@@H]1O[C@H](COP(=O)([O-])OP(=O)([O-])OP(=O)([O-])[O-])[C@@H](O)[C@H]1O>>N/C1=N/C2=C(N=CN2[C@H]2C[C@H](O)[C@@H](COP(=O)([O-])OP(=O)([O-])OP(=O)([O-])[O-])O2)C(=O)N1.NC1=NC=NC2=C1N=CN2[C@@H]1O[C@H](COP(=O)([O-])OP(=O)([O-])[O-])[C@@H](O)[C@H]1O
Status: approved, chemically balanced.
Cross-references: EcoCyc DGDPKIN-RXN; MetaCyc DGDPKIN-RXN; KEGG R01857
Specific form of: a 2'-deoxyribonucleoside 5'-diphosphate + ATP = a 2'-deoxyribonucleoside 5'-triphosphate + ADP (RHEA:44640)

Enzymes curated in Swiss-Prot (19 proteins, 11 organisms):
- Columba livia (Rock dove): NME4, Nucleoside diphosphate kinase D, mitochondrial (P87355; physiological direction left-to-right; experimental; PMID:9305928)
- Homo sapiens (Human): NME4, Nucleoside diphosphate kinase D, mitochondrial (O00746; physiological direction left-to-right; by similarity); AK1, Adenylate kinase isoenzyme 1 (P00568; experimental; PMID:23416111); AK4, Adenylate kinase 4, mitochondrial (P27144; experimental; PMID:23416111); AK9, Adenylate kinase 9 (Q5TCS8; experimental; PMID:23416111)
- Bos taurus (Bovine): AK1, Adenylate kinase isoenzyme 1 (P00570; by similarity); AK4, Adenylate kinase 4, mitochondrial (Q0VCP1; by similarity)
- Cyprinus carpio (Common carp): ak1, Adenylate kinase isoenzyme 1 (P12115; by similarity)
- Gallus gallus (Chicken): AK1, Adenylate kinase isoenzyme 1 (P05081; by similarity)
- Mesocricetus auratus (Golden hamster): Ak1, Adenylate kinase isoenzyme 1 (P86195; by similarity)
- Mus musculus (Mouse): Ak9, Adenylate kinase 9 (G3UYQ4; by similarity); Ak1, Adenylate kinase isoenzyme 1 (Q9R0Y5; by similarity); Ak4, Adenylate kinase 4, mitochondrial (Q9WUR9; by similarity); Nme4, Nucleoside diphosphate kinase D, mitochondrial (Q9WV84; physiological direction left-to-right; by similarity)
- Oryctolagus cuniculus (Rabbit): AK1, Adenylate kinase isoenzyme 1 (P00569; by similarity)
- Pongo abelii (Sumatran orangutan) (Pongo pygmaeus abelii): AK4, Adenylate kinase 4, mitochondrial (Q5R421; by similarity)
- Rattus norvegicus (Rat): Ak1, Adenylate kinase isoenzyme 1 (P39069; by similarity); Ak4, Adenylate kinase 4, mitochondrial (Q9WUS0; by similarity)
- Sus scrofa (Pig): AK1, Adenylate kinase isoenzyme 1 (P00571; by similarity)

Literature: PMID:1659321, PMID:23416111
